MNXR114317: hercynine,gamma-L-glutamyl-L-cysteine:oxygen oxidoreductase [gamma-L-glutamyl-S-(hercyn-2-yl)-L-cysteine S-oxide-forming]

Reaction: gamma-L-glutamyl-hercynylcysteine S-oxide (MNXM1100921) + H2O (WATER) = hercynine (MNXM2541) + O2 (MNXM735438) + gamma-L-glutamyl-L-cysteine (MNXM735669)
Mass and charge balanced.
Compounds:
- gamma-L-glutamyl-hercynylcysteine S-oxide (MNXM1100921; chebi:82703), C17H26N5O8S, charge -1, SMILES C[N+](C)(C)[C@@H](CC1=CNC(S(=O)C[C@H](NC(=O)CC[C@H]([NH3+])C(=O)[O-])C(=O)[O-])=N1)C(=O)[O-]
- H2O (WATER; mnx:WATER), H2O, charge 0, SMILES [H]O[H]
- hercynine (MNXM2541; chebi:15781), C9H15N3O2, charge 0, SMILES C[N+](C)(C)[C@@H](CC1=CNC=N1)C(=O)[O-]
- O2 (MNXM735438; chebi:15379), O2, charge 0, SMILES O=O
- gamma-L-glutamyl-L-cysteine (MNXM735669; chebi:58173), C8H13N2O5S, charge -1, SMILES [NH3+][C@@H](CCC(=O)N[C@@H](CS)C(=O)[O-])C(=O)[O-]
EC numbers: 1.14.99.50 (gamma-glutamyl hercynylcysteine S-oxide synthase); 1.14.99.51 (Transferred entry: 1.21.3.10)

The same reaction in each source database:
- KEGG R11013 (hercynine,gamma-L-glutamyl-L-cysteine:oxygen oxidoreductase [gamma-L-glutamyl-S-(hercyn-2-yl)-L-cysteine S-oxide-forming]): Hercynine + gamma-L-Glutamyl-L-cysteine + Oxygen <=> gamma-L-Glutamyl-S-(hercyn-2-yl)-L-cysteine S-oxide + H2O
- MetaCyc RXN-14430: hercynine + gamma-L-glutamyl-L-cysteine + dioxygen => gamma-L-glutamyl-S-(hercyn-2-yl)-L-cysteine S-oxide + H2O
- Rhea 42672: gamma-L-glutamyl-L-cysteine + hercynine + O2 = gamma-L-glutamyl-hercynylcysteine S-oxide + H2O
- SABIO-RK 15546: O2 + gamma-L-Glutamyl-L-cysteine + Hercynine = H2O + N(alpha)-(L-gamma-Glutamyl)-hercynyl-L-cysteine sulfoxide
- ModelSEED rxn47962: O2 + gamma-Glutamylcysteine + Hercynine = H2O + S-(hercyn-2-yl)-gamma-L-glutamyl-L-cysteine S-oxide
